A KEGG ortholog group

[Pathways]
Ubiquitin mediated proteolysis (map04120)
Protein processing in endoplasmic reticulum (map04141)

[Functional classification]
KEGG Orthology (KO) > Brite Hierarchies > Protein families: genetic information processing > Ubiquitin system
Enzymes > 2. Transferases > 2.3  Acyltransferases > 2.3.2  Aminoacyltransferases > 2.3.2.27  RING-type E3 ubiquitin transferase
Ubiquitin system > Ubiquitin ligases (E3) > Single Ring-finger type E3 > Other single Ring-finger type E3

Name of this ortholog: E3 ubiquitin-protein ligase synoviolin
KEGG ortholog K10601
Symbol: SYVN1, HRD1
EC: 2.3.2.27

[Genes in model organisms]
Homo sapiens (human): SYVN1
Mus musculus (house mouse): Syvn1
Drosophila melanogaster (fruit fly): sip3
Caenorhabditis elegans (nematode): sel-11
Saccharomyces cerevisiae (budding yeast): HRD1
Arabidopsis thaliana (thale cress): Hrd1B, Hrd1A
Rattus norvegicus (rat): Syvn1
Danio rerio (zebrafish): syvn1
Schizosaccharomyces pombe (fission yeast): hrd1
Oryza sativa japonica (Japanese rice): HRD1

[References]
Yamasaki S et al. The roles of synoviolin in crosstalk between endoplasmic reticulum stress-induced apoptosis and p53 pathway. Cell Cycle 6:1319-23 (2007) doi:10.4161/cc.6.11.4277
Omura T et al. A ubiquitin ligase HRD1 promotes the degradation of Pael receptor, a substrate of Parkin. J Neurochem 99:1456-69 (2006) doi:10.1111/j.1471-4159.2006.04155.x
Yamasaki S et al. Cytoplasmic destruction of p53 by the endoplasmic reticulum-resident ubiquitin ligase 'Synoviolin'. EMBO J 26:113-22 (2007) doi:10.1038/sj.emboj.7601490
